Reaction: diphosphate + (+)-beta-phellandrene = neryl diphosphate
Mass and charge balanced.

The same reaction in each source database:
- ModelSEED: Neryl diphosphate = PPi + H+ + (+)-beta-Phellandrene

Names: neryl-diphosphate diphosphate-lyase [cyclizing; beta-phellandrene-forming]; R09687; beta-phellandrene-forming]; neryl-diphosphate diphosphate-lyase [cyclizing; beta-phellandrene synthase (neryl-diphosphate-cyclizing)
EC numbers: 4.2.3.51 (beta-phellandrene synthase (neryl-diphosphate-cyclizing))
Source identifiers: ModelSEED rxn16532
MetaNetX MNXR173800
